insm1a (ZFIN:ZDB-GENE-040426-1810)
GO-CAM causal activity model. Organism: Danio rerio.

Annotated activities:
- insm1a acts causally upstream of or within retinal cone cell differentiation [mutant phenotype: PMID 23747542]
- insm1a acts causally upstream of or within spinal cord motor neuron differentiation [mutant phenotype: PMID 28894416]
- insm1a acts causally upstream of or within retinal rod cell differentiation [mutant phenotype: PMID 23747542]
- insm1a acts causally upstream of or within negative regulation of DNA-templated transcription [direct assay: PMID 23000964]
- insm1a acts causally upstream of or within sensory epithelium regeneration [genetic interaction: PMID 23000964]
- insm1a acts causally upstream of or within regulation of cell cycle process [mutant phenotype: PMID 23000964]
- insm1a acts causally upstream of or within posterior lateral line neuromast hair cell development [mutant phenotype: PMID 28824372]
- insm1a acts causally upstream of or within posterior lateral line neuromast primordium migration [mutant phenotype: PMID 28824372]
- insm1a acts causally upstream of or within cell dedifferentiation [mutant phenotype: PMID 23000964]
- insm1a has sequence-specific DNA binding; input bcl11aa [physical interaction: PMID 23000964]
- insm1a has sequence-specific DNA binding; input insm1a [physical interaction: PMID 23000964]
- insm1a has sequence-specific DNA binding; input dkk1b [physical interaction: PMID 23000964]
- insm1a has sequence-specific DNA binding; input ascl1a [physical interaction: PMID 23000964]
- insm1a has sequence-specific DNA binding; input hbegfa [physical interaction: PMID 23000964]